Organism: Azorhizobium caulinodans (strain ATCC 43989 / DSM 5975 / JCM 20966 / LMG 6465 / NBRC 14845 / NCIMB 13405 / ORS 571)

Sub-pathway: L-valine from pyruvate
Step 2 of 4: Ketol-acid reductoisomerase (NADP(+)), gene ilvC (AZC_2374), UniProt A8I679, EC 1.1.1.86
  (2R)-2,3-dihydroxy-3-methylbutanoate + NADP(+) = (2S)-2-acetolactate + NADPH + H(+) [RHEA:22068]
  (2R,3R)-2,3-dihydroxy-3-methylpentanoate + NADP(+) = (S)-2-ethyl-2-hydroxy-3-oxobutanoate + NADPH + H(+) [RHEA:13493]
  Cofactors: Mg(2+)
  Function: Involved in the biosynthesis of branched-chain amino acids (BCAA). Catalyzes an alkyl-migration followed by a ketol-acid reduction of (S)-2-acetolactate (S2AL) to yield (R)-2,3-dihydroxy-isovalerate. In the isomerase reaction, S2AL is rearranged via a Mg-dependent methyl migration to produce 3-hydroxy-3-methyl-2-ketobutyrate (HMKB). In the reductase reaction, this 2-ketoacid undergoes a metal-dependent reduction by NADPH to yield (R)-2,3-dihydroxy-isovalerate.
  Evidence for the pathway: by sequence model
Step 3 of 4: Dihydroxy-acid dehydratase, gene ilvD (AZC_3530), UniProt A8IES7, EC 4.2.1.9
  (2R)-2,3-dihydroxy-3-methylbutanoate => 3-methyl-2-oxobutanoate + H2O [RHEA:24809]
  (2R,3R)-2,3-dihydroxy-3-methylpentanoate => (S)-3-methyl-2-oxopentanoate + H2O [RHEA:27694]
  Cofactors: [2Fe-2S] cluster, Mg(2+)
  Function: Functions in the biosynthesis of branched-chain amino acids. Catalyzes the dehydration of (2R,3R)-2,3-dihydroxy-3-methylpentanoate (2,3-dihydroxy-3-methylvalerate) into 2-oxo-3-methylpentanoate (2-oxo-3-methylvalerate) and of (2R)-2,3-dihydroxy-3-methylbutanoate (2,3-dihydroxyisovalerate) into 2-oxo-3-methylbutanoate (2-oxoisovalerate), the penultimate precursor to L-isoleucine and L-valine, respectively.
  Evidence for the pathway: by sequence model

Pathway: L-valine biosynthesis (amino-acid biosynthesis) in Azorhizobium caulinodans (strain ATCC 43989 / DSM 5975 / JCM 20966 / LMG 6465 / NBRC 14845 / NCIMB 13405 / ORS 571).
